EC 3.1.1.64: retinoid isomerohydrolase (BRENDA) (part 1 of 2)
Reaction: an all-trans-retinyl fatty acyl ester + H2O = 11-cis-retinol + a fatty acid
Class: Hydrolases > Acting on ester bonds > Carboxylic-ester hydrolases
Synonyms: 13-cis isomerohydrolase, 13cIMH, all-trans-REH, all-trans-retinyl-palmitate hydrolase, esterase, all-trans-retinol palmitate, IMH, isomerohydrolase, Retinoid isomerase, retinoid isomerohydrolase, retinol hydrolase (ambiguous), retinol isomerase-2, retinol isomerohydrolase, RPE isomerase, Rpe65, RPE65a, RPE65c
KEGG pathways: Retinol metabolism
MetaCyc pathways: the visual cycle I (vertebrates)

Protein:
- Sus scrofa, Homo sapiens, Bos taurus, Gallus gallus, Mus musculus, no activity in cephalochordata, no activity in tunicata [Cooper 1988, Blaner 1987, Blaner W.S.; Prystowsky 1984, Bustamante 1995, Mata 1998, Mata 1996, Jin 2005, Chen 2006, Takahashi 2006, Radu 2008, Guignard 2010, Redmond 2010, Golczak 2010, Kiser 2010, Nikolaeva 2010, Nikolaeva 2011, Gollapalli 2003, Moiseyev 2003, Lyubarsky 2005, Maiti 2006, Poliakov 2011, Nikolaeva 2009, Takahashi 2005, Lopes 2011, McBee 2001]
- further papers [Mata 2004, Moiseyev 2006, Moiseyev 2008, Yuan 2010, Amann 2012, Travis 2010, Redmond 1998, Redmond 2005, Takahashi 2014, Poliakov 2012]
- homologue RPE65; Gallus gallus [Takahashi 2012]
- homologue RPE65c; Danio rerio [Takahashi 2012]
- L0ATZ0; Petromyzon marinus [Poliakov 2012]
- RPE65 (Q16518); Homo sapiens [Eroglu 2016, Kolesnikov 2018]
- RPE65 (Q28175); Bos taurus [Kiser 2009, Yuan 2010]
- Rpe65 (Q91ZQ5); Mus musculus [Sheridan 2017, Kolesnikov 2018]
- rpe65b (A9C3R9); Danio rerio [Takahashi 2011b]
- rpe65c (A9C3R8), rpe65a (Q6PBW5) (rpe65c (A9C3R8): isoform RPE65c; rpe65a (Q6PBW5): isoform RPE65a); Danio rerio [Takahashi 2011a]

Natural substrates and products:
- 11-cis-retinol + a fatty acid <=> all-trans-retinyl ester + H2O (the reverse isomerization occurs in vivo); Bos taurus [McBee 2001]
- all-trans-retinyl ester + H2O -> 11-cis-retinol + a fatty acid; Bos taurus [Maiti 2006]
- all-trans-retinyl ester + H2O <=> 11-cis-retinol + a fatty acid (the forward reaction is not essential for the reverse isomerization); Bos taurus [McBee 2001]
- an all-trans-retinyl ester + H2O -> 11-cis-retinol + a fatty acid; Petromyzon marinus [Poliakov 2012]
- an all-trans-retinyl ester + H2O -> 11-cis-retinol + a fatty acid (the enzyme generates predominantly 11-cis-retinol and a minor amount of 13-cis-retinol, from all-trans-retinyl ester); Gallus gallus, Danio rerio [Takahashi 2012]

Substrates and products:
- RPE65 is not inherently 11-cis-specific and can produce both 11- and 13-cis isomers; Homo sapiens [Redmond 2010]
- Rpe65 presents retinyl esters as substrate to the isomerase for synthesis of visual chromophore; Mus musculus [Mata 2004]
- all-trans-9-des-methylretinol, retinyl acetate, retinyl heptanoate, all-trans-11-fluororetinol and all-trans-19,19,19-trifluororetinol are not isomerized; Bos taurus [Kiser 2010]
- all-trans-retinyl palmitate and cholesteryl oleate may be hydrolyzed at the same non-specific catalytic site, it is very likely that 11-cis-retinyl palmitate is hydrolyzed at a discrete catalytic site; Bos taurus [Mata 1998]
- also hydrolyzes 11-cis-retinyl palmitate with higher activity. The hydrolysis of all-trans-retinyl palmitate and 11-cis-retinyl palmitate may occur at distinct catalytic sites; Bos taurus [Blaner W.S.; Prystowsky 1984]
- binding of Rpe65 to liposomes containing phosphatidylserine or phosphatidylglycerol, but not the basic or neutral phospholipids, allows the enzyme to extract its insoluble substrate, all-trans-retinyl palmitate, from the lipid bilayer for synthesis of 11-cis-retinol; Bos taurus [Yuan 2010]
- isoform RPE65c does not generate any detectable 11-cis-retinol from all-trans-retinol; Danio rerio [Takahashi 2011a]
- neither retinyl ester nor 11-cis-retinol is produced after incubation of all-trans-retinol with the purified RPE65 (not an intrinsic substrate for RPE65); Gallus gallus [Nikolaeva 2009]
- the 11-cis-isomer is hydrolyzed at a much higher rate than the other isomers, 9-cis-retinyl palmitate, 13-cis-retinyl palmitate, and all-trans-retinyl palmitate; Bos taurus [Mata 1998]
- 2 all-trans-retinyl ester + 2 H2O -> 11-cis-retinol + 13-cis-retinol + 2 a fatty acid (intrinsic substrate for isoform RPE65c); Danio rerio [Takahashi 2011a]
- all-trans-retinol -> 11-cis-retinol; Bos taurus, Gallus gallus [Kiser 2010, Travis 2010]
- all-trans-retinyl acetate + H2O -> all-trans-retinol + acetate; Mus musculus [Radu 2008]
- all-trans-retinyl ester + H2O -> 11-cis-retinol + a fatty acid; Bos taurus, Homo sapiens, Gallus gallus, Mus musculus, Danio rerio [Jin 2005, Takahashi 2006, Redmond 2010, Golczak 2010, Kiser 2010, Nikolaeva 2010, Nikolaeva 2011, Gollapalli 2003, Lyubarsky 2005, Takahashi 2011a, Takahashi 2005, Moiseyev 2006, Travis 2010, Redmond 1998, Redmond 2005]
- all-trans-retinyl ester + H2O -> 11-cis-retinol + a fatty acid (all-trans-retinyl ester must be incorporated into the phospholipid membrane to serve as a substrate for isomerohydrolase RPE65); Gallus gallus [Nikolaeva 2009]
- all-trans-retinyl ester + H2O -> 11-cis-retinol + a fatty acid (direct substrate); Gallus gallus, Homo sapiens, Bos taurus [Moiseyev 2008]
- all-trans-retinyl ester + H2O -> 11-cis-retinol + a fatty acid (product: RPE65 does not specifically produce 11-cis-retinol only but also 13-cis-retinol); Bos taurus [Poliakov 2011]
- all-trans-retinyl ester + H2O <=> 11-cis-retinol + a fatty acid; Bos taurus [McBee 2001]
- all-trans-retinyl palmitate + H2O -> 11-cis-retinol + palmitate; Mus musculus, Bos taurus, Gallus gallus [Moiseyev 2003, Maiti 2006, Mata 2004, Yuan 2010, Travis 2010]
- all-trans-retinyl palmitate + H2O -> 11-cis-retinol + palmitate (high affinity substrate); Gallus gallus [Nikolaeva 2009]
- all-trans-retinyl palmitate + H2O -> 11-cis-retinol + palmitate (high binding affinity); Bos taurus [Gollapalli 2003]
- all-trans-retinyl palmitate + H2O -> all-trans-retinol + palmitate; Sus scrofa, Homo sapiens, Bos taurus [Cooper 1988, Blaner 1987, Blaner W.S.; Prystowsky 1984, Mata 1998, Mata 1996]
- all-trans-retinyl palmitate + H2O -> all-trans-retinol + palmitate (11-cis-retinyl palmitate is hydrolyzed with lower activity); Gallus gallus [Bustamante 1995]
- an all-trans retinyl ester + H2O -> 13-cis-retinol + a fatty acid (specific substrate); Danio rerio [Takahashi 2011b]
- an all-trans-retinyl ester + H2O -> 11-cis-retinol + a fatty acid; Homo sapiens [Nikolaeva 2010]
- an all-trans-retinyl ester + H2O -> 11-cis-retinol + a fatty acid (the enzyme generates 11-cis-retinol and 13-cis-retinol from all-trans-retinyl ester); Petromyzon marinus [Poliakov 2012]
- an all-trans-retinyl ester + H2O -> 11-cis-retinol + a fatty acid (the enzyme generates predominantly 11-cis-retinol (72.2%) and a minor amount of 13-cis-retinol (27.8%), from all-trans-retinyl ester); Danio rerio, Homo sapiens [Takahashi 2012, Takahashi 2014]
- an all-trans-retinyl ester + H2O -> 11-cis-retinol + a fatty acid (the enzyme generates predominantly 11-cis-retinol (87.3%) and a minor amount of 13-cis-retinol (12.7%), from all-trans-retinyl ester); Gallus gallus [Takahashi 2012]

Metals and ions:
- Fe3+, Cu2+, Mg2+ and Zn2+ are unable to restore RPE65 isomerase activity; Bos taurus [Kiser 2010]
- not affected by Fe(III) citrate, Fe3+, Cu2+, Zn2+, or Mg2+; Bos taurus [Moiseyev 2006]
- Fe2+ (Fe2+ is essential for the isomerohydrolase activity); Bos taurus [Moiseyev 2006]
- Fe2+ (enzymatic activity is dependent on iron); Danio rerio [Takahashi 2011b]
- Fe2+ (isoform RPE65a requires iron for its enzymatic activity); Danio rerio [Takahashi 2011a]
- Fe2+ (isoform RPE65c requires iron for its enzymatic activity); Danio rerio [Takahashi 2011a]
- Fe2+ (required); Bos taurus [Kiser 2010]
- Fe2+ (the enzyme requires ferrous iron for its catalytic activity); Bos taurus [Kiser 2009]

Activators (+):
- Rpe65 isomerase activity is strongly stimulated by addition of either 10% phosphatidylglycerol (10.5fold increase of activity) or 10% phosphatidylserine (8.5fold increase of activity) to liposomes containing the same major phospholipids as RPE membranes; Bos taurus [Yuan 2010]
- enzyme activity is dependent upon the presence of Rpe65; Mus musculus [Mata 2004]
- the lipid membrane structure is critical for RPE65 enzymatic activity; Homo sapiens [Golczak 2010]
- MYO7A protein (the Usher 1B protein MYO7A is required for normal localization and function of the visual retinoid cycle enzyme RPE65. RPE65 normally undergoes a light-dependent translocation to become more concentrated in the central region of the RPE cells. This translocation requires MYO7A); Mus musculus [Lopes 2011]

Inhibitors (-):
- 13,17,21-trimethyldocosa-12,16,20-trien-11-one and 3,7,11-trimethyldodeca-2,6,10-trienoic acid hexadecylamide are potent mRPE65 antagonists that inhibit 11-cis-retinal regeneration; Bos taurus [Maiti 2006]
- in vitro, the dark-adapted form of RGR (retinal pigment epithelium-retinal G protein receptor-opsin) inhibits, but the light-adapted form has no effect on all-trans-REH; Mus musculus [Radu 2008]
- neither 8,11-eicosadiynoic acid nor 2-fluoropalmitic acid are selective or potent inhibitors of RPE65; Homo sapiens [Eroglu 2016]
- not inhibited by N-tert-butyl-(2-sulfophenyl)nitrone, alpha-(4-pyridyl 1-oxide)-N-tert-butylnitrone, NXY059, tert-butylhydroxylamine, and 2-methyl-2-nitrosopropane; Bos taurus [Poliakov 2011]
- the distinctive apparent inhibition constants for NEM-induced inhibition of 11-cis retinyl-palmitate hydrolase and the all-trans-retinyl-palmitate hydrolase activity suggest a fundamental difference in the amino acid composition at the active site of the enzyme(s); Bos taurus [Mata 1996]
- 1,10-phenanthroline (dose-dependent inhibition); Bos taurus [Moiseyev 2006]
- 10-N-acetamidodecyl chloromethyl ketone; Bos taurus, Mus musculus [Moiseyev 2003]
- 2,2'-bipyridine (dose-dependent inhibition); Bos taurus [Moiseyev 2006]
- 2,2'-dipyridyl; Homo sapiens [Redmond 2005]
- 2,2-dimethyl-4-phenyl-2H-imidazole-1-oxide (strong inhibition of isomerohydrolase activity (32% at 0.2 mM) in vitro); Bos taurus [Poliakov 2011]
- 2-(2-carboxyethyl)-2-methyl-4-phenyl-2H-imidazole-1-oxide (moderate inhibitory effect at 0.2 mM); Bos taurus [Poliakov 2011]
- all-trans-retinyl bromoacetate (0.05 mM, 76% inhibition); Bos taurus [Blaner W.S.; Prystowsky 1984]
- apo-cellular retinol-binding protein type 1; Bos taurus, Gallus gallus, Homo sapiens [Moiseyev 2008]
- bipyridine (in the presence of 1 mM of the metal chelator bipyridine the enzymatic activity of isoform RPE65c is almost completely abolished); Danio rerio [Takahashi 2011a]
- bipyridine (the addition of 6 mM FeSO4 into the iron chelator reaction restores partial enzyme activity); Danio rerio [Takahashi 2011b]
- CHAPS (the addition of 0.5% (w/v) CHAPS to the assay system almost completely abolishes the 11-cis-retinol formation); Gallus gallus [Nikolaeva 2009]
- FATP1c (cytosolic C-terminal sequence from the fatty acid transport protein 1 (FATP1or SLC27A1, solute carrier family 27member1), interacts dose-dependently with the native RPE65 and markedly inhibits 11-cis retinol production by acting on the production of all-trans retinyl esters and the isomerase activity of RPE65); Homo sapiens [Guignard 2010]
- N-(12-chloro-11-oxododecyl)acetamide; Bos taurus, Gallus gallus, Homo sapiens [Moiseyev 2008]
- n-benzylidene-tert-butylamine (14% inhibition at 0.2 mM); Bos taurus [Poliakov 2011]
- N-tert-butyl-alpha-phenylnitrone (strong uncompetitive inhibition (52%) of isomerohydrolase activity in vitro at 0.2 mM); Bos taurus [Poliakov 2011]
- NEM (inhibits all-trans retinyl-palmitate hydrolase and 11-cis-retinyl-palmitate hydrolase activity of the liver enzyme, inhibits all-trans-retinyl-palmitate hydrolase activity of the pigment epithelium, 11-cis-retinyl-palmitate hydrolase activity of the pigment epithelium is unaffected); Bos taurus [Mata 1996]
- nitrosobenzene (strong inhibition of isomerohydrolase activity in vitro at 0.2 mM); Bos taurus [Poliakov 2011]
- PMSF; Sus scrofa [Cooper 1988]
- Triacsin C (inhibitor of fatty acyl:CoA ligases, potently inhibits RPE65 isomerase activity in cellulo, competitive inhibitor); Homo sapiens [Eroglu 2016]
- triolein (inhibits all-trans retinyl-palmitate hydrolase and 11-cis-retinyl-palmitate hydrolase activity of the liver enzyme, inhibits all-trans-retinyl-palmitate hydrolase activity of the pigment epithelium, 11-cis-retinyl-palmitate hydrolase activity of the pigment epithelium is unaffected); Bos taurus [Mata 1996]

Ki:
- 0.061 mM for N-tert-butyl-alpha-phenylnitrone (pH and temperature not specified in the publication); Bos taurus [Poliakov 2011]

IC50:
- 0.0005 mM for Triacsin C (pH 8.0, 37°C); Homo sapiens [Eroglu 2016]
- 0.2 mM for 1,10-phenanthroline (in 10 mM 1,3-bis[tris(hydroxymethyl)methylamino]propane, pH 8.0, 100 mM NaCl, at 37°C); Bos taurus [Moiseyev 2006]
- 0.5 mM for 2,2'-bipyridine (in 10 mM 1,3-bis[tris(hydroxymethyl)methylamino]propane, pH 8.0, 100 mM NaCl, at 37°C); Bos taurus [Moiseyev 2006]

KM:
- 0.00104 mM for an all-trans-retinyl ester (pH and temperature not specified in the publication); Homo sapiens [Takahashi 2014]
- 0.0026 mM for an all-trans retinyl ester (pH and temperature not specified in the publication); Danio rerio [Takahashi 2011b]
- 0.0036 mM for all-trans-retinyl palmitate (enzyme from retinal pigment epithelium); Gallus gallus [Bustamante 1995]
- 0.0037 mM for all-trans-retinyl palmitate (purified enzyme, in 10 mM BTP buffer, pH 8.0, 100 mM NaCl, at 37°C); Gallus gallus [Nikolaeva 2009]
- 0.027 mM for all-trans-retinyl palmitate; Bos taurus [Blaner W.S.; Prystowsky 1984]
- 0.045 mM for all-trans-retinyl palmitate (enzyme from the retina); Gallus gallus [Bustamante 1995]
- 0.141-0.143 mM for all-trans-retinyl palmitate; Sus scrofa [Cooper 1988]

kcat:
- 0.000145 s-1 for all-trans-retinyl palmitate (purified enzyme, in 10 mM BTP buffer, pH 8.0, 100 mM NaCl, at 37°C); Gallus gallus [Nikolaeva 2009]
- 0.00044 s-1 for an all-trans retinyl ester (pH and temperature not specified in the publication); Danio rerio [Takahashi 2011b]

Specific activity:
- activity is 2.2fold higher in light- versus dark-adapted RPE homogenates from wild-type mice; Mus musculus [Radu 2008]

Function:
- key residues determining the isomerization product specificity of the enzyme are Tyr58, Phe103, and Leu133; Danio rerio [Takahashi 2012]
- evolution (it is likely that the two novel homologues of RPE65 (13cIMH and RPE65c, EC 3.1.1.90 and EC 3.1.1.64, respectively) are generated through gene duplication after the separation of fish RPE65 from the ancestral RPE65, because they exhibit an extremely high level of sequence identity (97%) and are located in the same chromosome, but on a different chromosome from RPE65); Danio rerio [Takahashi 2012]
- evolution (the enzyme belongs to the RPE65/BCMO Superfamily. The crucial transition from the typical carotenoid double bond cleavage functionality to the isomerohydrolase functionality (RPE65), coupled with the origin of lecithin:retinol acyltransferase, occurred subsequent to divergence of the more primitive chordates (tunicates, etc.) in the last common ancestor of the jawless and jawed vertebrates); Petromyzon marinus [Poliakov 2012]
- malfunction (RPE65 mutations are associated with inherited retinal dystrophies); Homo sapiens [Chen 2006]
- malfunction (outer segment discs of rod photoreceptors in Rpe65-deficient mice are disorganized, rod function is abolished although cone function remains. Rpe65-deficient mice lack rhodopsin, but not opsin apoprotein); Mus musculus [Redmond 1998]
- metabolism (the enzyme catalyzes the key reaction in the retinoid visual cycle); Homo sapiens [Takahashi 2014]
- physiological function (13cIMH may play a key role in the modulation of neuronal functions in the brain); Danio rerio [Takahashi 2011b]
- physiological function (RPE65 activity is reduced by coexpression of fatty acyl:CoA ligases or fatty acyl-CoA synthase FATP2); Homo sapiens [Eroglu 2016]
- physiological function (RPE65 from the retinal pigment epithelium is a critical enzyme in the visual cycle for regeneration of 11-cis retinal); Homo sapiens [Takahashi 2005]
- physiological function (RPE65 functions by binding to and mobilizing the highly hydrophobic all-trans-retinyl esters, allowing them to enter the visual cycle); Bos taurus [Gollapalli 2003]
- physiological function (RPE65 is essential for the operation of the visual cycle. RPE65 is also on the rate-limiting pathway to fluorophore A2E (lipofuscin) formation); Bos taurus [Maiti 2006]
- physiological function (RPE65 is important for vitamin A metabolism in melanoma cells and in keratinocytes. Activity of RPE65 is important for removal of all-trans retinal which is the substrate for retinoic acid production in skin cells); Homo sapiens [Amann 2012]
- physiological function (RPE65 is involved not only for regeneration of rhodopsin but also plays an important role in regeneration of cone opsins and is critical for the health of cone photoreceptors. Interactions of RPE65 with an intact phospholipid bilayer are critical for its enzymatic activity); Bos taurus [Kiser 2010]
- physiological function (RPE65 is the isomerohydrolase essential for regeneration of 11-cis retinal, the chromophore of visual pigments); Homo sapiens [Nikolaeva 2010]
- physiological function (RPE65 is the isomerohydrolase of the visual cycle); Gallus gallus [Nikolaeva 2009]
- physiological function (RPE65 operates in a multiprotein complex with retinol dehydrogenase 5 and retinal G protein-coupled receptor in RPE microsomes); Homo sapiens [Golczak 2010]
- physiological function (Rpe65 is necessary for production of 11-cis-vitamin A in the retinal visual cycle); Mus musculus [Redmond 1998]
- physiological function (deletion of RPE65 partially suppresses cone dark adaptation. Transgenic mice expressing human RPE65 in the cones reveal no morphological or functional changes between control (RPE65-deficient) and transgenic cones, with only a slight delay in dark adaptation, possibly caused by the buffering of retinoids by RPE65); Mus musculus [Kolesnikov 2018]
- physiological function (isoform RPE65c is the alternative isomerohydrolase in the intra-retinal visual cycle, providing 11-cis retinal to cone photoreceptors in cone-dominant species); Danio rerio [Takahashi 2011a]
- physiological function (large amounts of esters accumulate in Rpe65-/- mice. Retinyl ester levels in Sv/129 wild type mice that are dark adapted for various intervals are similar to those in mice raised in cyclic light. In C57BL/6 mice, which contain less Rpe65 protein, dark adaptation is accompanied by an increase in ester levels compared to cyclic light controls. Retinyl ester levels are much higher in Rpe65-/- mice compared to wild type and keep increasing with age); Mus musculus [Sheridan 2017]
- physiological function (the efficient recycling of the chromophore of visual pigments, 11-cis-retinal, through the retinoid visual cycle is an essential process for maintaining normal vision. RPE65 is the isomerohydrolase in retinal pigment epithelium and generates predominantly 11-cis-retinol and a minor amount of 13-cis-retinol, from all-trans-retinyl ester); Gallus gallus [Takahashi 2012]
- physiological function (the efficient recycling of the chromophore of visual pigments, 11-cis-retinal, through the retinoid visual cycle is an essential process for maintaining normal vision. RPE65 is the isomerohydrolase in retinal pigment epithelium and generates predominantly 11-cis-retinol and a minor amount of 13-cis-retinol, from all-trans-retinyl ester. Enzyme homologue RPE65c expressed in the inner retina may serve as an alternative isomerohydrolase in the inner retinal visual cycle to meet the high demand for recycling of the chromophore in the cone-dominant retina); Danio rerio [Takahashi 2012]
- physiological function (the enzyme is essential for the synthesis by isomerohydrolase of 11-cis-retinal, the chromophore of rod and cone opsins); Mus musculus [Lyubarsky 2005]
- physiological function (transgenic mice expressing human RPE65 in the cones reveal no morphological or functional changes between control (RPE65-deficient) and transgenic cones, with only a slight delay in dark adaptation, possibly caused by the buffering of retinoids by RPE65); Homo sapiens [Kolesnikov 2018]

Expression:
- down-regulated (Myo7a-mutant mice have lower levels of RPE65); Mus musculus [Lopes 2011]
- up-regulated (2 h exposure to light effects a 25% increase over dark-adapted RPE65 levels in wild type retinas); Mus musculus [Lopes 2011]

Localisation:
- in the dark, RPE65 is distributed more extensively throughout the cell, but upon exposure to light (about 100 lux, 2 h), it becomes concentrated more in the central region; Mus musculus [Lopes 2011]
- cytosol; Sus scrofa, Homo sapiens, Danio rerio [Cooper 1988, Nikolaeva 2010, Takahashi 2011a, Takahashi 2011b]
- cytosol (about 30% of total enzyme is found in the cytosol); Homo sapiens [Takahashi 2006]
- cytosol (the ratio of cytosolic to microsomal RPE65 is approximately 1:2); Bos taurus [Kiser 2010]
- cytosol (wild type RPE65 is present at a lower level in the cytosolic fraction); Homo sapiens [Nikolaeva 2010]
- endoplasmic reticulum; Homo sapiens [Chen 2006]
- membrane; Bos taurus, Gallus gallus, Danio rerio, Mus musculus [Gollapalli 2003, Maiti 2006, Nikolaeva 2009, Takahashi 2011a, Takahashi 2011b, Mata 2004, Yuan 2010, Travis 2010]
- membrane (Rpe65 is strongly associated with membranes but contains no membrane-spanning segments); Bos taurus [Yuan 2010]
- membrane (membrane association of RPE65 is essential for its catalytic activity. The RPE65 membrane-binding affinity is significantly facilitated by incorporation of its substrate all-trans retinyl ester into liposomal membrane); Gallus gallus [Nikolaeva 2011]
- membrane (microsome); Homo sapiens, Bos taurus [Golczak 2010, Kiser 2010]
- membrane (microsone); Bos taurus [Kiser 2009]
- membrane (the wild type enzyme is predominantly present in the membrane fraction); Homo sapiens [Nikolaeva 2010]
- membrane (the wild type enzyme predominantly exists in the membrane (60%)); Homo sapiens [Takahashi 2006]
- membrane (wild type RPE65 is predominantly present in the membrane fraction); Homo sapiens [Nikolaeva 2010]
- microsome; Bos taurus, Gallus gallus, Homo sapiens [Moiseyev 2003, Poliakov 2011, McBee 2001, Moiseyev 2006, Moiseyev 2008]
- plasma membrane; Homo sapiens [Chen 2006]

References:
[Cooper 1988] Cooper, D.A.; Olson, J.A. Hydrolysis of cis and trans isomers of retinyl palmitate by retinyl ester hydrolase of pig liver (1988), Arch. Biochem. Biophys., 260, 705-711.
[Blaner 1987] Blaner, W.S.; Das, S.R.; Gouras, P.; Flood, M.T. Hydrolysis of 11-cis- and all-trans-retinyl palmitate by homogenates of human retinal epithelial cells (1987), J. Biol. Chem., 262, 53-58.
[Blaner W.S.; Prystowsky 1984] Blaner W.S.; Prystowsky, J.H.; Smith, J.E.; Goodman, D.S. Rat liver retinyl palmitate hydrolase activity. Relationship to cholesteryl oleate and triolein hydrolase activities (1984), Biochim. Biophys. Acta, 794, 419-427.
[Bustamante 1995] Bustamante, J.J.; Ziari, S.; Ramirez, R.D.; Tsin, A.T.C. Retinyl ester hydrolase and the visual cycle in the chicken eye (1995), Am. J. Physiol., 269, R1346-R1350.
[Mata 1998] Mata, J.R.; Mata, N.L.; Tsin, A.T.C. Substrate specificity of retinyl ester hydrolase activity in retinal pigment epithelium (1998), J. Lipid Res., 39, 604-612.
[Mata 1996] Mata, N.L.; Mata, J.R.; Tsin, A.T.C. Comparison of retinyl ester hydrolase activities in bovine liver and retinal pigment epithelium (1996), J. Lipid Res., 37, 1947-1952.
[Jin 2005] Jin, M.; Li, S.; Moghrabi, W.N.; Sun, H.; Travis, G.H. Rpe65 is the retinoid isomerase in bovine retinal pigment epithelium (2005), Cell, 122, 449-459.
[Chen 2006] Chen, Y.; Moiseyev, G.; Takahashi, Y.; Ma, J.X. Impacts of two point mutations of RPE65 from Lebers congenital amaurosis on the stability, subcellular localization and isomerohydrolase activity of RPE65 (2006), FEBS Lett., 580, 4200-4204.
[Takahashi 2006] Takahashi, Y.; Chen, Y.; Moiseyev, G.; Ma, J.X. Two point mutations of RPE65 from patients with retinal dystrophies decrease the stability of RPE65 protein and abolish its isomerohydrolase activity (2006), J. Biol. Chem., 281, 21820-21826.
[Radu 2008] Radu, R.A.; Hu, J.; Peng, J.; Bok, D.; Mata, N.L.; Travis, G.H. Retinal pigment epithelium-retinal G protein receptor-opsin mediates light-dependent translocation of all-trans-retinyl esters for synthesis of visual chromophore in retinal pigment epithelial cells (2008), J. Biol. Chem., 283, 19730-19738.
[Guignard 2010] Guignard, T.J.; Jin, M.; Pequignot, M.O.; Li, S.; Chassigneux, Y.; Chekroud, K.; Guillou, L.; Richard, E.; Hamel, C.P.; Brabet, P. FATP1 inhibits 11-cis retinol formation via interaction with the visual cycle retinoid isomerase RPE65 and LRAT (2010), J. Biol. Chem., 285, 18759-18768.
[Redmond 2010] Redmond, T.M.; Poliakov, E.; Kuo, S.; Chander, P.; Gentleman, S. RPE65, visual cycle retinol isomerase, is not inherently 11-cis-specific: support for a carbocation mechanism of retinol isomerization (2010), J. Biol. Chem., 285, 1919-1927.
[Golczak 2010] Golczak, M.; Kiser, P.D.; Lodowski, D.T.; Maeda, A.; Palczewski, K. Importance of membrane structural integrity for RPE65 retinoid isomerization activity (2010), J. Biol. Chem., 285, 9667-9682.
[Kiser 2009] Kiser, P.D.; Golczak, M.; Lodowski, D.T.; Chance, M.R.; Palczewski, K. Crystal structure of native RPE65, the retinoid isomerase of the visual cycle (2009), Proc. Natl. Acad. Sci. USA, 106, 17325-17330.
[Kiser 2010] Kiser, P.D.; Palczewski, K. Membrane-binding and enzymatic properties of RPE65 (2010), Prog. Retin. Eye Res., 29, 428-442.
[Nikolaeva 2010] Nikolaeva, O.; Takahashi, Y.; Moiseyev, G.; Ma, J.X. Negative charge of the glutamic acid 417 residue is crucial for isomerohydrolase activity of RPE65 (2010), Biochem. Biophys. Res. Commun., 391, 1757-1761.
[Nikolaeva 2011] Nikolaeva, O.; Moiseyev, G.; Rodgers, K.K.; Ma, J.X. Binding to lipid membrane induces conformational changes in RPE65: implications for its isomerohydrolase activity (2011), Biochem. J., 436, 591-597.
[Gollapalli 2003] Gollapalli, D.R.; Maiti, P.; Rando, R.R. RPE65 operates in the vertebrate visual cycle by stereospecifically binding all-trans-retinyl esters (2003), Biochemistry, 42, 11824-11830.
[Moiseyev 2003] Moiseyev, G.; Crouch, R.K.; Goletz, P.; Oatis, J.; Redmond, T.M.; Ma, J.X. Retinyl esters are the substrate for isomerohydrolase (2003), Biochemistry, 42, 2229-2238.
[Lyubarsky 2005] Lyubarsky, A.L.; Savchenko, A.B.; Morocco, S.B.; Daniele, L.L.; Redmond, T.M.; Pugh, E.N. Mole quantity of RPE65 and its productivity in the generation of 11-cis-retinal from retinyl esters in the living mouse eye (2005), Biochemistry, 44, 9880-9888.
[Maiti 2006] Maiti, P.; Kong, J.; Kim, S.R.; Sparrow, J.R.; Allikmets, R.; Rando, R.R. Small molecule RPE65 antagonists limit the visual cycle and prevent lipofuscin formation (2006), Biochemistry, 45, 852-860.
[Poliakov 2011] Poliakov, E.; Parikh, T.; Ayele, M.; Kuo, S.; Chander, P.; Gentleman, S.; Redmond, T.M. Aromatic lipophilic spin traps effectively inhibit RPE65 isomerohydrolase activity (2011), Biochemistry, 50, 6739-6741.
[Nikolaeva 2009] Nikolaeva, O.; Takahashi, Y.; Moiseyev, G.; Ma, J.X. Purified RPE65 shows isomerohydrolase activity after reassociation with a phospholipid membrane (2009), FEBS J., 276, 3020-3030.
[Takahashi 2011a] Takahashi, Y.; Moiseyev, G.; Chen, Y.; Nikolaeva, O.; Ma, J.X. An alternative isomerohydrolase in the retinal Mueller cells of a cone-dominant species (2011), FEBS J., 278, 2913-2926.
[Takahashi 2011b] Takahashi, Y.; Moiseyev, G.; Chen, Y.; Farjo, K.; Nikolaeva, O.; Ma, J.X. An enzymatic mechanism for generating the precursor of endogenous 13-cis retinoic acid in the brain (2011), FEBS J., 278, 973-987.
[Takahashi 2005] Takahashi, Y.; Moiseyev, G.; Chen, Y.; Ma, J.X. Identification of conserved histidines and glutamic acid as key residues for isomerohydrolase activity of RPE65, an enzyme of the visual cycle in the retinal pigment epithelium (2005), FEBS Lett., 579, 5414-5418.
[Lopes 2011] Lopes, V.S.; Gibbs, D.; Libby, R.T.; Aleman, T.S.; Welch, D.L.; Lillo, C.; Jacobson, S.G.; Radu, R.A.; Steel, K.P.; Williams, D.S. The Usher 1B protein, MYO7A, is required for normal localization and function of the visual retinoid cycle enzyme, RPE65 (2011), Hum. Mol. Genet., 20, 2560-2570.
[McBee 2001] McBee, J.K.; Van Hooser, J.P.; Jang, G.F.; Palczewski, K. Isomerization of 11-cis-retinoids to all-trans-retinoids in vitro and in vivo (2001), J. Biol. Chem., 276, 48483-48493.
[Mata 2004] Mata, N.L.; Moghrabi, W.N.; Lee, J.S.; Bui, T.V.; Radu, R.A.; Horwitz, J.; Travis, G.H. Rpe65 is a retinyl ester binding protein that presents insoluble substrate to the isomerase in retinal pigment epithelial cells (2004), J. Biol. Chem., 279, 635-643.
[Moiseyev 2006] Moiseyev, G.; Takahashi, Y.; Chen, Y.; Gentleman, S.; Redmond, T.M.; Crouch, R.K.; Ma, J.X. RPE65 is an iron(II)-dependent isomerohydrolase in the retinoid visual cycle (2006), J. Biol. Chem., 281, 2835-2840.
[Moiseyev 2008] Moiseyev, G.; Takahashi, Y.; Chen, Y.; Kim, S.; Ma, J.X. RPE65 from cone-dominant chicken is a more efficient isomerohydrolase compared with that from rod-dominant species (2008), J. Biol. Chem., 283, 8110-8117.
[Yuan 2010] Yuan, Q.; Kaylor, J.J.; Miu, A.; Bassilian, S.; Whitelegge, J.P.; Travis, G.H. Rpe65 isomerase associates with membranes through an electrostatic interaction with acidic phospholipid headgroups (2010), J. Biol. Chem., 285, 988-999.
[Amann 2012] Amann, P.M.; Luo, C.; Owen, R.W.; Hofmann, C.; Freudenberger, M.; Schadendorf, D.; Eichmueller, S.B.; Bazhin, A.V. Vitamin A metabolism in benign and malignant melanocytic skin cells: importance of lecithin/retinol acyltransferase and RPE65 (2012), J. Cell. Physiol., 227, 718-728.
[Travis 2010] Travis, G.H.; Kaylor, J.; Yuan, Q. Analysis of the retinoid isomerase activities in the retinal pigment epithelium and retina (2010), Methods Mol. Biol., 652, 329-339.
[Redmond 1998] Redmond, T.M.; Yu, S.; Lee, E.; Bok, D.; Hamasaki, D.; Chen, N.; Goletz, P.; Ma, J.X.; Crouch, R.K.; Pfeifer, K. Rpe65 is necessary for production of 11-cis-vitamin A in the retinal visual cycle (1998), Nat. Genet., 20, 344-351.
[Redmond 2005] Redmond, T.M.; Poliakov, E.; Yu, S.; Tsai, J.Y.; Lu, Z.; Gentleman, S. Mutation of key residues of RPE65 abolishes its enzymatic role as isomerohydrolase in the visual cycle (2005), Proc. Natl. Acad. Sci. USA, 102, 13658-13663.
[Takahashi 2012] Takahashi, Y.; Moiseyev, G.; Nikolaeva, O.; Ma, J.X. Identification of the key residues determining the product specificity of isomerohydrolase (2012), Biochemistry, 51, 4217-4225.
[Takahashi 2014] Takahashi, Y.; Moiseyev, G.; Ma, J.X. Identification of key residues determining isomerohydrolase activity of human RPE65 (2014), J. Biol. Chem., 289, 6743-26751.
[Poliakov 2012] Poliakov, E.; Gubin, A.N.; Stearn, O.; Li, Y.; Campos, M.M.; Gentleman, S.; Rogozin, I.B.; Redmond, T.M. Origin and evolution of retinoid isomerization machinery in vertebrate visual cycle: hint from jawless vertebrates (2012), PLoS ONE, 7, e49975.
[Eroglu 2016] Eroglu, A.; Gentleman, S.; Poliakov, E.; Redmond, T.M. Inhibition of RPE65 retinol isomerase activity by inhibitors of lipid metabolism (2016), J. Biol. Chem., 291, 4966-4973 .
[Sheridan 2017] Sheridan, C.; Boyer, N.P.; Crouch, R.K.; Koutalos, Y. RPE65 and the accumulation of retinyl esters in mouse retinal pigment epithelium (2017), Photochem. Photobiol., 93, 844-848 .
[Kolesnikov 2018] Kolesnikov, A.; Tang, P.; Kefalov, V. Examining the role of cone-expressed RPE65 in mouse cone function (2018), Sci. Rep., 8, 14201 .